SBML model, repository cnapy-org/metabolic-pathway-maps: Pathway2062

Organism: Escherichia coli K-12

Compartments: Escherichia coli; Escherichia coli, Periplasmic Space; Escherichia coli, Cytosol; Escherichia coli, Inner Membrane

Species
-  β-D-glucose 6-phosphate: symbol Compound40947; in Escherichia coli; initial 1; CHEBI:58247
- β-D-fructofuranose 6-phosphate: symbol Compound40941; in Escherichia coli; initial 1; CHEBI:57634
- phosphoglucose isomerase: symbol ProteinComplex1342; in Escherichia coli; initial 1; UniProt P0A6T1 pgi
- Glucose-6-phosphate isomerase: symbol Protein6010; in Escherichia coli; initial 1; UniProt P0A6T1 pgi
- L-Glutamine: symbol Compound500; in Escherichia coli; initial 1; HMDB HMDB00641; KEGG C00064; PubChem 5961; CHEBI:18050; cas 56-85-9
- Glucosamine 6-phosphate: symbol Compound969; in Escherichia coli; initial 1; HMDB HMDB01254; KEGG C00352; PubChem 439217; CHEBI:15873; cas 3616-42-0
- L-Glutamic acid: symbol Compound95; in Escherichia coli; initial 1; HMDB HMDB00148; KEGG C00025; PubChem 33032; CHEBI:16015; cas 56-86-0
- D-fructose-6-phosphate aminotransferase: symbol ProteinComplex3548; in Escherichia coli; initial 1; UniProt P17169 glmS
- Glucosamine--fructose-6-phosphate aminotransferase [isomerizing]: symbol Protein6361; initial 1; UniProt P17169 glmS
- Glucosamine-1P: symbol Compound868; in Escherichia coli; initial 1; HMDB HMDB01109; PubChem 9965052
- phosphoglucosamine mutase: symbol ProteinComplex3553; in Escherichia coli; initial 1; UniProt P31120 glmM
- Phosphoglucosamine mutase: symbol Protein6501; in Escherichia coli; initial 1; UniProt P31120 glmM
- Acetyl-CoA: symbol Compound940; in Escherichia coli; initial 1; HMDB HMDB01206; KEGG C00024; PubChem 444493; CHEBI:15351; cas 72-89-9
- N-Acetyl-glucosamine 1-phosphate: symbol Compound1055; in Escherichia coli; initial 1; HMDB HMDB01367; KEGG C04256; PubChem 440272; CHEBI:7125; cas 6866-69-9
- Coenzyme A: symbol Compound1099; in Escherichia coli; initial 1; HMDB HMDB01423; KEGG C00010; PubChem 6816; CHEBI:1146900; cas 85-61-0
- Hydrogen Ion: symbol Compound40034; in Escherichia coli; initial 1; HMDB HMDB59597; KEGG C00080; PubChem 1038; CHEBI:15378
- fused N-acetylglucosamine-1-phosphate uridyltransferase and glucosamine-1-phosphate acetyltransferase: symbol ProteinComplex3554; in Escherichia coli; initial 1; UniProt P0ACC7 glmU
- Bifunctional protein glmU: symbol Protein6211; in Escherichia coli; initial 1; UniProt P0ACC7 glmU
- Uridine triphosphate: symbol Compound192; in Escherichia coli; initial 1; HMDB HMDB00285; KEGG C00075; PubChem 6133; CHEBI:15713; cas 63-39-8
- Uridine diphosphate-N-acetylglucosamine: symbol Compound196; in Escherichia coli; initial 1; HMDB HMDB00290; KEGG C00043; PubChem 445675; CHEBI:16264; cas 528-04-1
- Pyrophosphate: symbol Compound170; in Escherichia coli; initial 1; HMDB HMDB00250; KEGG C00013; PubChem 644102; CHEBI:18361; cas 14000-31-8
- Phosphoenolpyruvic acid: symbol Compound180; in Escherichia coli; initial 1; HMDB HMDB00263; KEGG C00074; PubChem 1005; CHEBI:44897; cas 138-08-9
- Phosphate: symbol Compound1104; in Escherichia coli; initial 1; HMDB HMDB01429; KEGG C00009; PubChem 1061; CHEBI:18367; cas 14265-44-2
- UDP-N-acetyl-α-D-glucosamine-enolpyruvate: symbol Compound41114; in Escherichia coli; initial 1; CHEBI:68483
- UDP-N-acetylglucosamine enolpyruvoyl transferase: symbol ProteinComplex3557; in Escherichia coli; initial 1; UniProt P0A749 murA
- UDP-N-acetylglucosamine 1-carboxyvinyltransferase: symbol Protein6030; in Escherichia coli; initial 1; UniProt P0A749 murA
- NADPH: symbol Compound146; in Escherichia coli; initial 1; HMDB HMDB00221; KEGG C00005; PubChem 22833512; CHEBI:16474; cas 53-57-6
- Hydrogen ion: symbol Compound41026; in Escherichia coli; initial 1
- NADP: symbol Compound143; in Escherichia coli; initial 1; HMDB HMDB00217; KEGG C00006; PubChem 5886; CHEBI:18009; cas 53-59-8
- UDP-N-acetyl-α-D-muramate: symbol Compound41115; in Escherichia coli; initial 1; CHEBI:70757
- UDP-N-acetylenolpyruvoylglucosamine reductase [Escherichia coli]: symbol ProteinComplex3558; initial 1; UniProt P08373 murB
- UDP-N-acetylenolpyruvoylglucosamine reductase [Escherichia coli]: symbol Protein5949; initial 1; UniProt P08373 murB
- D-Glutamic acid: symbol Compound1849; in Escherichia coli; initial 1; HMDB HMDB03339; KEGG C00217; PubChem 23327; CHEBI:15966; cas 6893-26-1
- glutamate racemase: symbol ProteinComplex1230; in Escherichia coli; initial 1; UniProt P22634 murI
- Glutamate racemase: symbol Protein6411; in Escherichia coli; initial 1; UniProt P22634 murI
- UDP-N-acetylmuramoyl-L-alanyl-D-glutamate: symbol Compound40829; in Escherichia coli; initial 1; PubChem 3960
- meso-diaminopimelate: symbol Compound40841; in Escherichia coli; initial 1; CHEBI:57791
- Adenosine triphosphate: symbol Compound414; in Escherichia coli; initial 1; HMDB HMDB00538; KEGG C00002; PubChem 5957; CHEBI:15422; cas 56-65-5
- Adenosine diphosphate: symbol Compound1034; in Escherichia coli; initial 1; HMDB HMDB01341; KEGG C00008; PubChem 6022; CHEBI:16761; cas 58-64-0
- UDP-N-Acetylmuramoyl-L-alanyl-D-gamma-glutamyl-meso-2,6-diaminopimelate: symbol Compound41232; in Escherichia coli; initial 1; PubChem 23724481; CHEBI:28639
- UDP-N-acetylmuramoylalanyl-D-glutamate 2,6-diaminopimelate ligase: symbol ProteinComplex3676; in Escherichia coli; initial 1; UniProt P22188 murE
- UDP-N-acetylmuramoyl-L-alanyl-D-glutamate--2,6-diaminopimelate ligase: symbol Protein6405; in Escherichia coli; initial 1; UniProt P22188 murE
- D-Alanine: symbol Compound1009; in Escherichia coli; initial 1; HMDB HMDB01310; KEGG C00133; PubChem 71080; CHEBI:15570; cas 338-69-2
- D-Alanyl-D-alanine: symbol Compound1900; in Escherichia coli; initial 1; HMDB HMDB03459; KEGG C00993; PubChem 5460362; CHEBI:16576; cas 923-16-0
- D-alanine ligase: symbol ProteinComplex1228; in Escherichia coli; initial 1; UniProt P07862 ddlB; UniProt P0A6J8 ddlA
- D-alanine--D-alanine ligase B: symbol Protein5935; in Escherichia coli; initial 1; UniProt P07862 ddlB
- D-alanine--D-alanine ligase A: symbol Protein5997; in Escherichia coli; initial 1; UniProt P0A6J8 ddlA
-  a peptidoglycan dimer (meso-diaminopimelate containing): symbol ElementCollection220; in Escherichia coli; initial 1
- a peptidoglycan with D,D cross-links (meso-diaminopimelate containing): symbol ElementCollection221; in Escherichia coli; initial 1
- cell shape; peptidoglycan synthetase; penicillin-binding protein 2: symbol ProteinComplex3686; in Escherichia coli; initial 1; UniProt P0AD65 mrdA
- Penicillin-binding protein 2: symbol Protein7280; in Escherichia coli; initial 1; UniProt P0AD65 mrdA
- penicillin-binding protein 1B: symbol ProteinComplex3681; in Escherichia coli; initial 1; UniProt P02919 mrcB
- Penicillin-binding protein 1B: symbol Protein5862; in Escherichia coli; initial 1; UniProt P02919 mrcB
- penicillin-binding protein 1A: symbol ProteinComplex3680; in Escherichia coli; initial 1; UniProt P02918 mrcA
- Penicillin-binding protein 1A: symbol Protein5861; in Escherichia coli; initial 1; UniProt P02918 mrcA
- essential cell division protein FtsI; penicillin-binding protein 3: symbol ProteinComplex3687; in Escherichia coli; initial 1; UniProt P0AD68 ftsI
- Peptidoglycan synthase ftsI: symbol Protein6217; in Escherichia coli; initial 1; UniProt P0AD68 ftsI
- N-Acetylmuramoyl-L-alanyl-D-glutamyl-meso-2,6-diaminopimelyl-D-alanyl-D-alanine-diphosphoundecaprenol: symbol Compound41270; in Escherichia coli; initial 1; PubChem 25200588
- Undecaprenyl-diphospho-N-acetylmuramoyl-(N-acetylglucosamine)-L-alanyl-D-glutaminyl-meso-2,6-diaminopimeloyl-D-alanyl-D-alanine: symbol Compound41238; in Escherichia coli; initial 1; PubChem 11953874
- Uridine 5'-diphosphate: symbol Compound201; in Escherichia coli; initial 1; HMDB HMDB00295; KEGG C00015; PubChem 6031; CHEBI:17659; cas 58-98-0
- N-acetylglucosaminyl transferase: symbol ProteinComplex3679; in Escherichia coli; initial 1; UniProt P17443 murG
- UDP-N-acetylglucosamine--N-acetylmuramyl-(pentapeptide) pyrophosphoryl-undecaprenol N-acetylglucosamine transferase: symbol Protein6363; in Escherichia coli; initial 1; UniProt P17443 murG
- N-Acetylmuramoyl-L-alanyl-D-glutamyl-L-lysyl-D-alanyl-D-alanine-diphosphoundecaprenyl-N-acetylglucosamine: symbol Compound43200; in Escherichia coli; initial 1; PubChem 25203452
- di-trans,octa-cis-undecaprenyl phosphate: symbol Compound42617; in Escherichia coli; initial 1
- Uridine 5'-monophosphate: symbol Compound194; in Escherichia coli; initial 1; HMDB HMDB00288; KEGG C00105; PubChem 6030; CHEBI:16695; cas 58-97-9
-  phospho-N-acetylmuramoyl-pentapeptide transferase: symbol ProteinComplex3678; in Escherichia coli; initial 1; UniProt P0A6W3 mraY
- Phospho-N-acetylmuramoyl-pentapeptide-transferase: symbol Protein6018; in Escherichia coli; initial 1; UniProt P0A6W3 mraY
- D-alanyl-D-alanine-adding enzyme: symbol ProteinComplex3677; in Escherichia coli; initial 1; UniProt P11880 murF
- UDP-N-acetylmuramoyl-tripeptide--D-alanyl-D-alanine ligase: symbol Protein6318; in Escherichia coli; initial 1; UniProt P11880 murF
- Undecaprenyl diphosphate: symbol Compound1130; in Escherichia coli; initial 1; HMDB HMDB01469; KEGG C03543; PubChem 5280604; CHEBI:17047; cas 31867-59-1
- biosynthetic peptidoglycan transglycosylase [Escherichia coli]: symbol ProteinComplex3682; initial 1; UniProt P46022 mtgA
- biosynthetic peptidoglycan transglycosylase [Escherichia coli]: symbol Protein10119; initial 1; UniProt P46022 mtgA
- Calcium: symbol Compound353; in Escherichia coli; initial 1; HMDB HMDB00464; KEGG C00076; PubChem 271; CHEBI:29108; cas 14127-61-8
- Cobalt: symbol Compound472; in Escherichia coli; initial 1; HMDB HMDB00608; KEGG C00175; PubChem 104729; CHEBI:48828; cas 22541-53-3
- Manganese: symbol Compound1027; in Escherichia coli; initial 1; HMDB HMDB01333; KEGG C19610; PubChem 27854; CHEBI:29035; cas 16397-91-4
- peptidoglycan glycosyltransferase: symbol ProteinComplex3683; in Escherichia coli; initial 1; UniProt P76577 pbpC
- Penicillin-binding protein 1C: symbol Protein7245; in Escherichia coli; initial 1; UniProt P76577 pbpC
- UDP-N-Acetylmuramyl-L-Ala: symbol Compound44523; in Escherichia coli; initial 1; PubChem 25246252
- MurD synthetase: symbol ProteinComplex1232; in Escherichia coli; initial 1; UniProt P14900 murD
- UDP-N-acetylmuramoylalanine--D-glutamate ligase: symbol Protein6337; in Escherichia coli; initial 1; UniProt P14900 murD
- L-Alanine: symbol Compound105; in Escherichia coli; initial 1; HMDB HMDB00161; KEGG C00041; PubChem 5950; CHEBI:16977; cas 56-41-7
- UDP-N-acetylmuramate-alanine ligase: symbol ProteinComplex3675; in Escherichia coli; initial 1; UniProt P17952 murC
- UDP-N-acetylmuramate--L-alanine ligase: symbol Protein6368; in Escherichia coli; initial 1; UniProt P17952 murC
- Magnesium: symbol Compound423; in Escherichia coli; initial 1; HMDB HMDB00547; KEGG C00305; PubChem 888; CHEBI:18420; cas 22537-22-0
- β-D-fructofuranose: symbol Compound41111; in Escherichia coli, Periplasmic Space; initial 1; CHEBI:42560
- HPr - phosphorylated: symbol ProteinComplex1549; in Escherichia coli, Cytosol; initial 1; UniProt P0AA04 ptsH
- Phosphocarrier protein HPr: symbol Protein7464; in Escherichia coli, Cytosol; initial 1; UniProt P0AA04 ptsH
- HPr: symbol ProteinComplex1550; in Escherichia coli, Cytosol; initial 1; UniProt P0AA04 ptsH
- mannose PTS permease: symbol ProteinComplex1560; in Escherichia coli, Inner Membrane; initial 1; UniProt P69805 manZ; UniProt P69801 manY; UniProt P69797 manX
- Mannose permease IID component: symbol Protein7147; in Escherichia coli, Inner Membrane; initial 1; UniProt P69805 manZ
- Mannose permease IIC component: symbol Protein7146; in Escherichia coli, Inner Membrane; initial 1; UniProt P69801 manY
- PTS system mannose-specific EIIAB component: symbol Protein6697; in Escherichia coli, Inner Membrane; initial 1; UniProt P69797 manX
-  serine / alanine / glycine / cycloserine:H+symporter: symbol ProteinComplex1438; in Escherichia coli, Inner Membrane; initial 1; UniProt P0AAE1 cycA
- D-serine/D-alanine/glycine transporter: symbol Protein6861; in Escherichia coli, Inner Membrane; initial 1; UniProt P0AAE1 cycA
- Sodium: symbol Compound458; in Escherichia coli, Periplasmic Space; initial 1; HMDB HMDB00588; KEGG C01330; PubChem 923; CHEBI:29101; cas 17341-25-2
- glutamate:sodium symporter: symbol ProteinComplex1661; in Escherichia coli, Inner Membrane; initial 1; UniProt P0AER8 gltS
- Sodium/glutamate symport carrier protein: symbol Protein7048; in Escherichia coli, Inner Membrane; initial 1; UniProt P0AER8 gltS
- glutamate / aspartate : H+ symporter GltP: symbol ProteinComplex1662; in Escherichia coli, Inner Membrane; initial 1; UniProt P21345 gltP
- Proton glutamate symport protein: symbol Protein7203; in Escherichia coli, Inner Membrane; initial 1; UniProt P21345 gltP
- ditrans,octacis-undecaprenyldiphospho-N-acetyl-(N-acetylglucosaminyl)muramoyl-L-alanyl-γ-D-glutamyl-meso-2,6-diaminopimeloyl-D-alanyl-D-alanine: symbol Compound42922; in Escherichia coli, Cytosol; initial 1; PubChem 52940208; CHEBI:61388
- lipid II flippase [Escherichia coli, Inner Membrane]: symbol ProteinComplex3684; initial 1; UniProt P0AF16 murJ
- lipid II flippase [Escherichia coli, Inner Membrane]: symbol Protein10120; initial 1; UniProt P0AF16 murJ
- Unknown: symbol Protein7738; initial 1; UniProt Unknown
- essential cell division protein FtsW; lipid II flippase [Escherichia coli, Inner Membrane]: symbol ProteinComplex3685; initial 1; UniProt P0ABG4 ftsW
- essential cell division protein FtsW; lipid II flippase [Escherichia coli, Inner Membrane]: symbol Protein10121; initial 1; UniProt P0ABG4 ftsW
- FtsW: symbol Protein10367; initial 1; UniProt Q2EW85

Reactions
1.  β-D-glucose 6-phosphate ↔ β-D-fructofuranose 6-phosphate (biochemical reaction):  β-D-glucose 6-phosphate <=> β-D-fructofuranose 6-phosphate
   enzymatic catalyst: phosphoglucose isomerase
2. L-Glutamine + β-D-fructofuranose 6-phosphate ↔ Glucosamine 6-phosphate + L-Glutamic acid (biochemical reaction): β-D-fructofuranose 6-phosphate + L-Glutamine <=> Glucosamine 6-phosphate + L-Glutamic acid
   enzymatic catalyst: D-fructose-6-phosphate aminotransferase
3. Glucosamine 6-phosphate ↔ Glucosamine-1P (biochemical reaction): Glucosamine 6-phosphate <=> Glucosamine-1P
   enzymatic catalyst: phosphoglucosamine mutase
4. Acetyl-CoA + Glucosamine-1P → Coenzyme A + Hydrogen Ion + N-Acetyl-glucosamine 1-phosphate (biochemical reaction): Glucosamine-1P + Acetyl-CoA => N-Acetyl-glucosamine 1-phosphate + Coenzyme A + Hydrogen Ion
   enzymatic catalyst: fused N-acetylglucosamine-1-phosphate uridyltransferase and glucosamine-1-phosphate acetyltransferase
5. Hydrogen Ion + N-Acetyl-glucosamine 1-phosphate + Uridine triphosphate → Pyrophosphate + Uridine diphosphate-N-acetylglucosamine (biochemical reaction): N-Acetyl-glucosamine 1-phosphate + Uridine triphosphate + Hydrogen Ion => Uridine diphosphate-N-acetylglucosamine + Pyrophosphate
   enzymatic catalyst: fused N-acetylglucosamine-1-phosphate uridyltransferase and glucosamine-1-phosphate acetyltransferase
6. Phosphoenolpyruvic acid + Uridine diphosphate-N-acetylglucosamine → Phosphate + UDP-N-acetyl-α-D-glucosamine-enolpyruvate (biochemical reaction): Uridine diphosphate-N-acetylglucosamine + Phosphoenolpyruvic acid => Phosphate + UDP-N-acetyl-α-D-glucosamine-enolpyruvate
   enzymatic catalyst: UDP-N-acetylglucosamine enolpyruvoyl transferase
7. Hydrogen ion + NADPH + UDP-N-acetyl-α-D-glucosamine-enolpyruvate → NADP + UDP-N-acetyl-α-D-muramate (biochemical reaction): UDP-N-acetyl-α-D-glucosamine-enolpyruvate + NADPH + Hydrogen ion => NADP + UDP-N-acetyl-α-D-muramate
   enzymatic catalyst: UDP-N-acetylenolpyruvoylglucosamine reductase [Escherichia coli] (ProteinComplex3558)
8. L-Glutamic acid ↔ D-Glutamic acid (biochemical reaction): L-Glutamic acid <=> D-Glutamic acid
   enzymatic catalyst: glutamate racemase
9. Adenosine triphosphate + UDP-N-acetylmuramoyl-L-alanyl-D-glutamate + meso-diaminopimelate → Adenosine diphosphate + Hydrogen Ion + Phosphate + UDP-N-Acetylmuramoyl-L-alanyl-D-gamma-glutamyl-meso-2,6-diaminopimelate (biochemical reaction): UDP-N-acetylmuramoyl-L-alanyl-D-glutamate + meso-diaminopimelate + Adenosine triphosphate => Adenosine diphosphate + Phosphate + Hydrogen Ion + UDP-N-Acetylmuramoyl-L-alanyl-D-gamma-glutamyl-meso-2,6-diaminopimelate
   enzymatic catalyst: UDP-N-acetylmuramoylalanyl-D-glutamate 2,6-diaminopimelate ligase
10. Adenosine triphosphate + 2 D-Alanine → Adenosine diphosphate + D-Alanyl-D-alanine + Phosphate (biochemical reaction): 2 D-Alanine + Adenosine triphosphate => D-Alanyl-D-alanine + Adenosine diphosphate + Phosphate
   enzymatic catalyst: D-alanine ligase
11.  a peptidoglycan dimer (meso-diaminopimelate containing) → D-Alanine + a peptidoglycan with D,D cross-links (meso-diaminopimelate containing) (biochemical reaction):  a peptidoglycan dimer (meso-diaminopimelate containing) => D-Alanine + a peptidoglycan with D,D cross-links (meso-diaminopimelate containing)
   enzymatic catalysts: cell shape; peptidoglycan synthetase; penicillin-binding protein 2, penicillin-binding protein 1B, penicillin-binding protein 1A, essential cell division protein FtsI; penicillin-binding protein 3
12. N-Acetylmuramoyl-L-alanyl-D-glutamyl-meso-2,6-diaminopimelyl-D-alanyl-D-alanine-diphosphoundecaprenol + Uridine diphosphate-N-acetylglucosamine → Hydrogen Ion + Undecaprenyl-diphospho-N-acetylmuramoyl-(N-acetylglucosamine)-L-alanyl-D-glutaminyl-meso-2,6-diaminopimeloyl-D-alanyl-D-alanine + Uridine 5'-diphosphate (biochemical reaction): N-Acetylmuramoyl-L-alanyl-D-glutamyl-meso-2,6-diaminopimelyl-D-alanyl-D-alanine-diphosphoundecaprenol + Uridine diphosphate-N-acetylglucosamine => Undecaprenyl-diphospho-N-acetylmuramoyl-(N-acetylglucosamine)-L-alanyl-D-glutaminyl-meso-2,6-diaminopimeloyl-D-alanyl-D-alanine + Uridine 5'-diphosphate + Hydrogen Ion
   enzymatic catalyst: N-acetylglucosaminyl transferase
13. N-Acetylmuramoyl-L-alanyl-D-glutamyl-L-lysyl-D-alanyl-D-alanine-diphosphoundecaprenyl-N-acetylglucosamine + di-trans,octa-cis-undecaprenyl phosphate → N-Acetylmuramoyl-L-alanyl-D-glutamyl-meso-2,6-diaminopimelyl-D-alanyl-D-alanine-diphosphoundecaprenol + Uridine 5'-monophosphate (biochemical reaction): N-Acetylmuramoyl-L-alanyl-D-glutamyl-L-lysyl-D-alanyl-D-alanine-diphosphoundecaprenyl-N-acetylglucosamine + di-trans,octa-cis-undecaprenyl phosphate => N-Acetylmuramoyl-L-alanyl-D-glutamyl-meso-2,6-diaminopimelyl-D-alanyl-D-alanine-diphosphoundecaprenol + Uridine 5'-monophosphate
   enzymatic catalyst:  phospho-N-acetylmuramoyl-pentapeptide transferase
14. Adenosine triphosphate + D-Alanyl-D-alanine + UDP-N-Acetylmuramoyl-L-alanyl-D-gamma-glutamyl-meso-2,6-diaminopimelate → Adenosine diphosphate + Hydrogen Ion + N-Acetylmuramoyl-L-alanyl-D-glutamyl-L-lysyl-D-alanyl-D-alanine-diphosphoundecaprenyl-N-acetylglucosamine + Phosphate (biochemical reaction): UDP-N-Acetylmuramoyl-L-alanyl-D-gamma-glutamyl-meso-2,6-diaminopimelate + D-Alanyl-D-alanine + Adenosine triphosphate => N-Acetylmuramoyl-L-alanyl-D-glutamyl-L-lysyl-D-alanyl-D-alanine-diphosphoundecaprenyl-N-acetylglucosamine + Adenosine diphosphate + Phosphate + Hydrogen Ion
   enzymatic catalyst: D-alanyl-D-alanine-adding enzyme
15. 2 Undecaprenyl-diphospho-N-acetylmuramoyl-(N-acetylglucosamine)-L-alanyl-D-glutaminyl-meso-2,6-diaminopimeloyl-D-alanyl-D-alanine →  a peptidoglycan dimer (meso-diaminopimelate containing) + Hydrogen Ion + Undecaprenyl diphosphate (biochemical reaction): 2 Undecaprenyl-diphospho-N-acetylmuramoyl-(N-acetylglucosamine)-L-alanyl-D-glutaminyl-meso-2,6-diaminopimeloyl-D-alanyl-D-alanine =>  a peptidoglycan dimer (meso-diaminopimelate containing) + Undecaprenyl diphosphate + Hydrogen Ion
   enzymatic catalysts: penicillin-binding protein 1A, penicillin-binding protein 1B, biosynthetic peptidoglycan transglycosylase [Escherichia coli] (ProteinComplex3682), peptidoglycan glycosyltransferase
16. Adenosine triphosphate + D-Glutamic acid + UDP-N-Acetylmuramyl-L-Ala → Adenosine diphosphate + Phosphate + UDP-N-acetylmuramoyl-L-alanyl-D-glutamate (biochemical reaction): UDP-N-Acetylmuramyl-L-Ala + Adenosine triphosphate + D-Glutamic acid => UDP-N-acetylmuramoyl-L-alanyl-D-glutamate + Adenosine diphosphate + Phosphate
   enzymatic catalyst: MurD synthetase
17. Adenosine triphosphate + L-Alanine + UDP-N-acetyl-α-D-muramate → Adenosine diphosphate + Hydrogen Ion + Phosphate + UDP-N-Acetylmuramyl-L-Ala (biochemical reaction): UDP-N-acetyl-α-D-muramate + Adenosine triphosphate + L-Alanine => UDP-N-Acetylmuramyl-L-Ala + Adenosine diphosphate + Phosphate + Hydrogen Ion
   enzymatic catalyst: UDP-N-acetylmuramate-alanine ligase
18. HPr - phosphorylated + β-D-fructofuranose → HPr + β-D-fructofuranose 6-phosphate: β-D-fructofuranose + HPr - phosphorylated => β-D-fructofuranose 6-phosphate + HPr
   enzymatic catalyst: mannose PTS permease
19. L-Alanine (→), Hydrogen Ion (→) Transport: Escherichia coli, Periplasmic Space to Escherichia coli, Cytosol (transport): L-Alanine + Hydrogen Ion => L-Alanine + Hydrogen Ion
   modifier:  serine / alanine / glycine / cycloserine:H+symporter
20. L-Glutamic acid (→), Sodium (→) Transport: Escherichia coli, Periplasmic Space to Escherichia coli, Cytosol (transport): L-Glutamic acid + Sodium => L-Glutamic acid + Sodium
   modifier: glutamate:sodium symporter
21. Hydrogen Ion (→), L-Glutamic acid (→) Transport: Escherichia coli, Periplasmic Space to Escherichia coli, Cytosol (transport): Hydrogen Ion + L-Glutamic acid => Hydrogen Ion + L-Glutamic acid
   modifier: glutamate / aspartate : H+ symporter GltP
22. D-Alanine (→), Hydrogen Ion (→) Transport: Escherichia coli, Periplasmic Space to Escherichia coli, Cytosol (transport): D-Alanine + Hydrogen Ion => D-Alanine + Hydrogen Ion
   modifier:  serine / alanine / glycine / cycloserine:H+symporter
23. ditrans,octacis-undecaprenyldiphospho-N-acetyl-(N-acetylglucosaminyl)muramoyl-L-alanyl-γ-D-glutamyl-meso-2,6-diaminopimeloyl-D-alanyl-D-alanine (→) Transport: Escherichia coli, Cytosol to Escherichia coli, Periplasmic Space (transport): ditrans,octacis-undecaprenyldiphospho-N-acetyl-(N-acetylglucosaminyl)muramoyl-L-alanyl-γ-D-glutamyl-meso-2,6-diaminopimeloyl-D-alanyl-D-alanine => ditrans,octacis-undecaprenyldiphospho-N-acetyl-(N-acetylglucosaminyl)muramoyl-L-alanyl-γ-D-glutamyl-meso-2,6-diaminopimeloyl-D-alanyl-D-alanine
   modifier: lipid II flippase [Escherichia coli, Inner Membrane] (ProteinComplex3684)
24. ditrans,octacis-undecaprenyldiphospho-N-acetyl-(N-acetylglucosaminyl)muramoyl-L-alanyl-γ-D-glutamyl-meso-2,6-diaminopimeloyl-D-alanyl-D-alanine (→) Transport: Escherichia coli, Cytosol to Escherichia coli, Periplasmic Space (transport): ditrans,octacis-undecaprenyldiphospho-N-acetyl-(N-acetylglucosaminyl)muramoyl-L-alanyl-γ-D-glutamyl-meso-2,6-diaminopimeloyl-D-alanyl-D-alanine => ditrans,octacis-undecaprenyldiphospho-N-acetyl-(N-acetylglucosaminyl)muramoyl-L-alanyl-γ-D-glutamyl-meso-2,6-diaminopimeloyl-D-alanyl-D-alanine
   modifier: essential cell division protein FtsW; lipid II flippase [Escherichia coli, Inner Membrane] (ProteinComplex3685)
25. glycolysis and pyruvate dehydrogenase